SynGO synapse annotation of Gnb2
Organism: Mus musculus
Type: Gene Ontology causal activity model
Rationale: Figure 1a: experimental design; to determine the specificities of G-protein Gβγ subunits for the SNARE complex upon activation of α2a-Adrenergic Receptor (ADRA2A), authors used synaptosomes collected from the brains of wild-type, α2aAR KO, and FLAG-α2a-Adrenergic Receptor mice and co-IP of SNAP25 and Gβγ. Figure 2, 6: anti-SNAP25 pulldown yields Gβ2 (GNB2) and the relative amount thereof was affected by epinephrine stimulation to activate the α2a-Adrenergic Receptor.. Experimental description: result section: "To determine the specificities of Gβγ subunits for the SNARE complex upon activation of α2aAR, we used synaptosomes collected from the brains of wild-type (WT), α2aAR KO, and FLAG-α2aAR mice." M&M: "Epinephrine (catalog E4642), prazosin (catalog P7791), and propranolol (catalog P0884) were purchased from Sigma-Aldrich." "For immunoprecipitations, rabbit anti-SNAP25 (Sigma-Aldrich, S9684) and rabbit ChromePure IgG (Jackson Immunoresearch, 011-030-003) were used."

Annotated activities:
1. activity of Gnb2 [PMID 34932372]
   occurs in: synapse [PMID 34932372]

Gene products: Gnb2